UBL7 (Homo sapiens): relations recorded in Comparative Toxicogenomics Database
Gene-to-gene relations here were derived automatically, often by joining two papers through a shared chemical. They need not mean that one gene acts on the other.

UBL7 has its expression controlled by INS [PMID 28628672]; PPARA [PMID 19710929].
UBL7 is affected by 17beta-estradiol [PMID 19167446]; 2-methylcholine [PMID 21179406]; 3-isobutyl-1-methyl-7H-xanthine [PMID 28628672]; CGP 52608 [PMID 28238834]; CH-223191 [PMID 28655636]; FR900359 [PMID 37730182]; Lactic Acid [PMID 30851411]; aflatoxin B1 [PMID 27153756]; all-trans-retinoic acid [PMID 33167477]; bisphenol F [PMID 28628672]; cisplatin [PMID 27392435]; coumarin [PMID 35688186]; cyclosporin A [PMID 25562108]; dexamethasone [PMID 28628672]; hydrogen peroxide [PMID 21179406]; indometacin [PMID 28628672]; lead(0) [PMID 31636367]; pirinixic acid [PMID 19710929]; sunitinib [PMID 31533062].
UBL7 is in a complex with RORA.